Neuraminidase (gene NA, UniProt A4GCK0, HMDBP14392)

Organism: Influenza A virus (A/India/6263/1980(H1N1))
EC: 3.2.1.18
Specific function: Catalyzes the removal of terminal sialic acid residues from viral and cellular glycoconjugates. Cleaves off the terminal sialic acids on the glycosylated HA during virus budding to facilitate virus release. Additionally helps virus spread through the circulation by further removing sialic acids from the cell surface. These cleavages prevent self-aggregation and ensure the efficient spread of the progeny virus from cell to cell. Otherwise, infection would be limited to one round of replication. Described as a receptor-destroying enzyme because it cleaves a terminal sialic acid from the cellular receptors. May facilitate viral invasion of the upper airways by cleaving the sialic acid moieties on the mucin of the airway epithelial cells. Likely to plays a role in the budding process through its association with lipid rafts during intracellular transport. May additionally display a raft-association independent effect on budding. Plays a role in the determination of host range restriction on replication and virulence. Sialidase activity in late endosome/lysosome traffic seems to enhance virus replication.
Domains: Neur (PF00064)

Gene Ontology:
Biological process: viral budding from plasma membrane; carbohydrate metabolic process
Cellular component: host cell plasma membrane; integral to membrane; virion membrane
Molecular function: exo-alpha-(2->8)-sialidase activity; exo-alpha-(2->6)-sialidase activity; exo-alpha-(2->3)-sialidase activity; metal ion binding